Network: MET-overexpression to RAS-ERK signaling pathway
KEGG network element N00248, Homo sapiens
Type: Variant

Definition:
MET* -> GRB2 -> SOS -> RAS -> RAF -> MEK -> ERK

Steps:
1) MET* activates GRB2.
2) GRB2 activates SOS (SOS1, SOS2).
3) SOS activates RAS (HRAS, KRAS, NRAS).
4) RAS activates RAF (ARAF, BRAF, RAF1).
5) RAF activates MEK (MAP2K1, MAP2K2).
6) MEK activates ERK (MAPK1, MAPK3).

Variants:
  4233v2 (MET*)  MET overexpression

Genes:
  MET; MET proto-oncogene, receptor tyrosine kinase (GeneID 4233)
  GRB2; growth factor receptor bound protein 2 (GeneID 2885)
  SOS1; SOS Ras/Rac guanine nucleotide exchange factor 1 (GeneID 6654)
  SOS2; SOS Ras/Rho guanine nucleotide exchange factor 2 (GeneID 6655)
  HRAS; HRas proto-oncogene, GTPase (GeneID 3265)
  KRAS; KRAS proto-oncogene, GTPase (GeneID 3845)
  NRAS; NRAS proto-oncogene, GTPase (GeneID 4893)
  ARAF; A-Raf proto-oncogene, serine/threonine kinase (GeneID 369)
  BRAF; B-Raf proto-oncogene, serine/threonine kinase (GeneID 673)
  RAF1; Raf-1 proto-oncogene, serine/threonine kinase (GeneID 5894)
  MAP2K1; mitogen-activated protein kinase kinase 1 (GeneID 5604)
  MAP2K2; mitogen-activated protein kinase kinase 2 (GeneID 5605)
  MAPK1; mitogen-activated protein kinase 1 (GeneID 5594)
  MAPK3; mitogen-activated protein kinase 3 (GeneID 5595)

Network maps:
  Hepatocellular carcinoma (nt06263)
  ERK signaling (cancer) (nt06210)

Pathways:
  Hepatocellular carcinoma (hsa05225)

Diseases:
  Hepatocellular carcinoma (H00048)

References:
  Breuhahn K et al. Dysregulation of growth factor signaling in human hepatocellular carcinoma. Oncogene 25:3787-800 (2006) doi:10.1038/sj.onc.1209556
  Granito A et al. c-MET receptor tyrosine kinase as a molecular target in advanced hepatocellular carcinoma. J Hepatocell Carcinoma 2:29-38 (2015) doi:10.2147/JHC.S77038
  Wickramasinghe D and Kong-Beltran M. Met activation and receptor dimerization in cancer: a role for the Sema domain. Cell Cycle 4:683-5 (2005) doi:10.4161/cc.4.5.1688
  Gao CF and Vande Woude GF. HGF/SF-Met signaling in tumor progression. Cell Res 15:49-51 (2005) doi:10.1038/sj.cr.7290264
